Reaction: Glycerophosphoserine [side 1] = Glycerophosphoserine [side 2]
Mass and charge balanced. Transport between compartments.
Compounds:
- Glycerophosphoserine (MNXM741693; biggM:g3ps), C6H13NO8P, charge -1, SMILES [NH3+]C(COP(=O)([O-])OCC(O)CO)C(=O)[O-]

The same reaction in each source database:
- BiGG: Glycerophosphoserine [model boundary] = Glycerophosphoserine [extracellular]
- BiGG: Glycerophosphoserine [periplasm] = Glycerophosphoserine [extracellular]

Names: Glycerophosphoserine exchange; Glycerophosphserine transport via diffusion (extracellular to periplasm)

Source identifiers: BiGG EX_g3ps_e, BiGG G3PStex
MetaNetX MNXR153701
